USF2: innate immunity interactions
Curated in InnateDB. Organism: Homo sapiens.

B2M interacts with USF2 (transcriptional regulation; B2M dna). enzymatic study, epithelial cell, lung cancer cell line, PMID 12480693
Complex of 3 interactors (physical interaction; B2M dna). electrophoretic mobility supershift assay, T cell, T-lymphocyte cell line, PMID 12480693; electrophoretic mobility shift assay, monocyte, peripheral blood, PMID 12480693
USF2 interacts with CXCR4 (physical association). unspecified method, PMID 10229837; electrophoretic mobility supershift assay, T cell, peripheral blood, PMID 10229837
USF2 interacts with HOXB4 (physical association; HOXB4 dna). unspecified method, PMID 11085749; electrophoretic mobility supershift assay, lymphocyte, chronic myeloid leukemia cell line, PMID 11085749
USF2 interacts with PLA2G4C (physical association; PLA2G4C dna). chromatin immunoprecipitation assay, bronchial epithelial cell line, PMID 22082005